Pathway figure: Metabolic pathway of vitamin D
Paper: Vitamin D Binding Protein Gene Polymorphisms (rs4588 and rs7041) and VDBP Levels in Total Hip Replacement Outcomes. Dominika Rozmus, et al. Nutrients. 2025 Feb;17(3). PMC11821197, F1

Caption: Metabolic pathway of vitamin D. Figure was made with SciPaitner beta; “www.scipainter.com (accesed on 20 January 2025)”
